Pathway: phospholipid metabolism
Organism: Mycoplasma mycoides subsp. mycoides SC (strain CCUG 32753 / NCTC 10114 / PG1)

Class: Lipid metabolism

Member: Phosphate acyltransferase, gene plsX (MSC_0480), UniProt Q6MTC8, EC 2.3.1.274
  a fatty acyl-[ACP] + phosphate = an acyl phosphate + holo-[ACP] [RHEA:42292]
  Location: Cytoplasm
  Evidence for the pathway: by sequence model
Member: Glycerol-3-phosphate acyltransferase, gene plsY (MSC_0112), UniProt Q6MUC0, EC 2.3.1.275
  an acyl phosphate + sn-glycerol 3-phosphate = a 1-acyl-sn-glycero-3-phosphate + phosphate [RHEA:34075]
  Location: Cell membrane; Multi-pass membrane protein
  Function: Catalyzes the transfer of an acyl group from acyl-phosphate (acyl-PO(4)) to glycerol-3-phosphate (G3P) to form lysophosphatidic acid (LPA). This enzyme utilizes acyl-phosphate as fatty acyl donor, but not acyl-CoA or acyl-ACP.
  Evidence for the pathway: by sequence model
